methyleugenol
Mus musculus, Comparative Toxicogenomics Database, MeSH C005223

Methyleugenol results in increased expression of mRNA:
- Ccng1, Cdkn1a, Dnase2a, Egr1, Gadd45b, Junb (PMID 15618236)

Methyleugenol results in decreased expression of mRNA:
- Cish, Fhit, Inhba (PMID 15618236)

Methyleugenol results in decreased expression of protein:
- Egfr, Fhit, Wwox (PMID 15618236)

Methyleugenol results in increased mutagenesis of gene:
- Ctnnb1 (PMID 10467420)
